# OGT (O-linked N-acetylglucosamine (GlcNAc) transferase)

Organism: Homo sapiens
Source: PhosphoSitePlus regulatory sites

Modified sites with a known effect (4):
- S3 phosphorylation: _____MAsSVGNVAD | function: enzymatic activity, induced | PMID 23395175
- S4 phosphorylation: ____MASsVGNVADS | function: enzymatic activity, induced | PMID 23395175
- S20 phosphorylation: EPTKRMLsFQGLAEL | function: protein stabilization; intracellular localization | note: OGT(S20A) attenuates vimentin O-GlcNAcylation and phosphorylation | PMID 29021254
- K119 ubiquitylation: YRHALRLkPDFIDGY | function: ubiquitination | process: carcinogenesis, induced; cell growth, induced | note: K48-linked polyubiquitination, cell ferroptosis inhibited | PMID 37867237

Protein type: EC 2.4.1.255; Glycan Metabolism - O-glycan biosynthesis; O-GlcNAc TRANSFERASE; Transferase
UniProt: O15294
